Ortholog: dTDP-3-amino-3,4,6-trideoxy-alpha-D-glucopyranose N,N-dimethyltransferase
KEGG ortholog K13311
Symbol: desVI, eryCVI
EC: 2.1.1.234

Reactions catalysed:
* dTDP-3-amino-3,4,6-trideoxy-D-glucose + 2 S-Adenosyl-L-methionine <=> dTDP-D-desosamine + 2 S-Adenosyl-L-homocysteine (R06427)

Pathways:
* Polyketide sugar unit biosynthesis (map00523)
* Metabolic pathways (map01100)
* Biosynthesis of secondary metabolites (map01110)
* Biosynthesis of nucleotide sugars (map01250)

Modules:
* dTDP-D-desosamine biosynthesis (M00797)

Functional classification:
* Enzymes > 2. Transferases > 2.1  Transferring one-carbon groups > 2.1.1  Methyltransferases > 2.1.1.234  dTDP-3-amino-3,4,6-trideoxy-alpha-D-glucopyranose N,N-dimethyltransferase

References:
* Burgie ES and Holden HM. Three-dimensional structure of DesVI from Streptomyces venezuelae: a sugar N,N-dimethyltransferase required for dTDP-desosamine biosynthesis. Biochemistry 47:3982-8 (2008) doi:10.1021/bi800063j
* Xue Y et al. A gene cluster for macrolide antibiotic biosynthesis in Streptomyces venezuelae: architecture of metabolic diversity. Proc Natl Acad Sci U S A 95:12111-6 (1998) PMID:9770448
